C1c-C5a:*-*:C1a+C1z+O1a-C1a+C1z+O5a
KEGG reaction class RC00228 (atom-type changes at the reaction centre, the different atoms and the matched atoms)

## Substrate-product pairs
17alpha-Hydroxyprogesterone / 17alpha,20alpha-Dihydroxypregn-4-en-3-one
Daunorubicin / 13-Dihydrodaunorubicin
Daunorubicin / (13S)-13-Dihydrodaunorubicin
13-Dihydrocarminomycin / Carminomycin

## Reactions
17alpha,20alpha-Dihydroxypregn-4-en-3-one + NADP+ <=> 17alpha-Hydroxyprogesterone + NADPH + H+ (R03325)
13-Dihydrodaunorubicin + NADPH + H+ + Oxygen <=> Daunorubicin + NADP+ + 2 H2O (R06689)
13-Dihydrocarminomycin + NADPH + H+ + Oxygen <=> Carminomycin + NADP+ + 2 H2O (R06692)
Daunorubicin <=> (13S)-13-Dihydrodaunorubicin (R06694)

## Pathways
Steroid hormone biosynthesis (rn00140)
Biosynthesis of type II polyketide products (rn01057)
Biosynthesis of secondary metabolites (rn01110)

## Orthologs
20alpha/3alpha-hydroxysteroid dehydrogenase / dihydrodiol dehydrogenase [EC:1.1.1.149 1.1.1.357 1.3.1.20] (K00212)
20alpha-hydroxysteroid dehydrogenase [EC:1.1.1.149] (K05295)
13-deoxydaunorubicin hydroxylase [EC:1.14.13.181] (K15955)
daunorubicin C-13 ketoreductase (K15956)
